pyrrolnitrin biosynthesis

Organisms with evidence: Lentzea aerocolonigenes, Pseudomonas fluorescens, Pseudomonas protegens Pf-5
Source: MetaCyc
The source copy stores no step order; order and directions below are inferred from shared metabolites.

Identifier: PWY-6831
Pathway class: Toxin Biosynthesis
Expected taxonomic range: Bacteria

Steps:
1. L-tryptophan + FADH2 + chloride + oxygen => 7-chloro-L-tryptophan + FAD + 2 H2O (EC 1.14.19.9; RXN-10842)
   enzyme: tryptophan 7-halogenase [Lechevalieria aerocolonigenes], encoded by rebH (Q8KHZ8); cofactors: FAD
   enzyme: tryptophan 7-halogenase [Pseudomonas fluorescens], encoded by prnA (P95480); cofactors: NADH
2. 7-chloro-L-tryptophan + oxygen + a reduced unknown electron carrier => monodechloroaminopyrrolnitrin + CO2 + 2 H2O + an oxidized unknown electron carrier (EC 1.14.19.-; RXN-11795)
   enzyme: monodechloroaminopyrrolnitrin synthase [Pseudomonas fluorescens], encoded by prnB (P95481); cofactors: heme b
3. monodechloroaminopyrrolnitrin + chloride + oxygen + FADH2 => aminopyrrolnitrin + 2 H2O + FAD (EC 1.14.19.-; RXN-11793)
   enzyme: monodechloroaminopyrrolnitrin halogenase [Pseudomonas fluorescens], encoded by prnC (P95482)
4. aminopyrrolnitrin + 2 oxygen + NAD(P)H + H+ => pyrrolnitrin + NAD(P)+ + 2 H2O (EC 1.14.13.-; RXN-11794)
   enzyme: aminopyrrolnitrin oxygenase [Pseudomonas protegens], encoded by prnD (Q4KAM4); cofactors: a Rieske [2Fe-2S] iron-sulfur cluster, NADPH, FMN

Genes (5): rebH, prnA, prnB, prnC, prnD
